# Cd80
Organism: Mus musculus
Protein name: T-lymphocyte activation antigen CD80

Ligands in cell-cell communication lists:
1. Cd274 (Programmed cell death 1 ligand 1): listed by Baccin 2020, CellTalkDB, ConnectomeDB2025, LIANA mouse consensus, NicheNet v1; membrane ligand; curators' verdict: correct; PMID 29871885, 28414296, 18173375, 17629517, 18585785, 20587542, 37036990, 24819296
2. Cd28 (T-cell-specific surface glycoprotein CD28): listed by ConnectomeDB2025, LIANA mouse consensus, NicheNet v1, OmniPath ligrecextra; inferred from the human pair; PMID 17953528, 1847722, 2164219, 7545666, 15610849, 21982860, 21487479, 7964482
3. Ctla4 (Cytotoxic T-lymphocyte protein 4): listed by CellTalkDB, ConnectomeDB2025; most lists have ligand and receptor the other way round; inferred from the human pair; PMID 11052947, 8609386, 17953528
4. Cd86 (T-lymphocyte activation antigen CD86): listed by NicheNet v1; predicted
5. Q6GTR6: listed by OmniPath ligrecextra; PMID 17953528, 11279502, 21422170, 17145710, 20587542, 7545666, 21982860, 15610849, 11279501